Reaction: 1-beta-D-Arabinofuranosylthymine 5'-monophosphate + ADP = ATP + Spongothymidine
Not balanced or not checked.

The same reaction in each source database:
- SABIO-RK: ATP + 1-beta-D-Arabinofuranosylthymine = ADP + 1-beta-D-Arabinofuranosylthymine 5'-monophosphate

Names: thymidine kinase
EC numbers: 2.7.1.21 (thymidine kinase)
Source identifiers: SABIO-RK 10498
MetaNetX MNXR129773
